Curated chemical-gene interactions, Comparative Toxicogenomics Database
Organism: Trichoplusia ni

The compound results in decreased activity of protein:
- JHE (PMID 15893999)

Compound: cholesterol alpha-oxide (MeSH C002415)
